# chlorosome envelope protein D
KEGG ortholog K08948
Symbol: csmD
